RHEA:51000: [fructose-bisphosphate aldolase]-lysine N-methyltransferase

Enzyme classification: EC 2.1.1.259, [fructose-bisphosphate aldolase]-lysine N-methyltransferase
Equation: [fructose-bisphosphate aldolase]-L-lysine + 3 S-adenosyl-L-methionine = [fructose-bisphosphate aldolase]-N(6),N(6),N(6)-trimethyl-L-lysine + 3 S-adenosyl-L-homocysteine + 3 H(+)
Left side:
- [fructose-bisphosphate aldolase]-L-lysine: GENERIC:12861; reactive part L-lysine residue (CHEBI:29969)
- 3 x S-adenosyl-L-methionine [S-adenosyl-L-methionine zwitterion]: CHEBI:59789; formula C15H23N6O5S, charge 1; SMILES C[S+](CC[C@H]([NH3+])C(=O)[O-])C[C@H]1O[C@@H](n2cnc3c(N)ncnc32)[C@H](O)[C@@H]1O
Right side:
- [fructose-bisphosphate aldolase]-N(6),N(6),N(6)-trimethyl-L-lysine: GENERIC:12862; reactive part N(6),N(6),N(6)-trimethyl-L-lysine residue (CHEBI:61961)
- 3 x S-adenosyl-L-homocysteine [S-adenosyl-L-homocysteine zwitterion]: CHEBI:57856; formula C14H20N6O5S, charge 0; SMILES Nc1ncnc2c1ncn2[C@@H]1O[C@H](CSCC[C@H]([NH3+])C(=O)[O-])[C@@H](O)[C@H]1O
- 3 x H(+) [hydron]: CHEBI:15378; formula H, charge 1; SMILES [H+]
Reaction SMILES (left to right): *N[C@@H](CCCC[NH3+])C(*)=O.C[S+](CC[C@H]([NH3+])C(=O)[O-])C[C@H]1O[C@@H](N2C=NC3=C2N=CN=C3N)[C@H](O)[C@@H]1O.C[S+](CC[C@H]([NH3+])C(=O)[O-])C[C@H]1O[C@@H](N2C=NC3=C2N=CN=C3N)[C@H](O)[C@@H]1O.C[S+](CC[C@H]([NH3+])C(=O)[O-])C[C@H]1O[C@@H](N2C=NC3=C2N=CN=C3N)[C@H](O)[C@@H]1O>>*N[C@@H](CCCC[N+](C)(C)C)C(*)=O.NC1=NC=NC2=C1N=CN2[C@@H]1O[C@H](CSCC[C@H]([NH3+])C(=O)[O-])[C@@H](O)[C@H]1O.NC1=NC=NC2=C1N=CN2[C@@H]1O[C@H](CSCC[C@H]([NH3+])C(=O)[O-])[C@@H](O)[C@H]1O.NC1=NC=NC2=C1N=CN2[C@@H]1O[C@H](CSCC[C@H]([NH3+])C(=O)[O-])[C@@H](O)[C@H]1O.[H+].[H+].[H+]
Status: approved, chemically balanced.
Gene Ontology function: GO:0016279 protein-lysine N-methyltransferase activity
Cross-references: MetaCyc RXN-13588
Specific form of: L-lysyl-[protein] + 3 S-adenosyl-L-methionine = N(6),N(6),N(6)-trimethyl-L-lysyl-[protein] + 3 S-adenosyl-L-homocysteine + 3 H(+) (RHEA:54192)

Enzymes curated in Swiss-Prot (2 proteins, 2 organisms):
- Arabidopsis thaliana (Mouse-ear cress): LSMT-L, [Fructose-bisphosphate aldolase]-lysine N-methyltransferase, chloroplastic (Q9XI84; experimental; PMID:22547063)
- Pisum sativum (Garden pea) (Lathyrus oleraceus): RBCMT, Ribulose-1,5 bisphosphate carboxylase/oxygenase large subunit N-methyltransferase, chloroplastic (Q43088)

Literature: PMID:17635932, PMID:22547063
